Curated chemical-gene interactions, Comparative Toxicogenomics Database
Organism: Rattus norvegicus

The compound results in increased expression of mRNA:
- ABCB1, Abcc2, Abcg2, Cat, Cyp1a2, Cyp1b1, Cyp2e1, Cyp2j3, Cyp3a2, Cyp4a1, Nqo1, Sod1, Ugt1a1 (PMID 26797788)
- Ccn2, Col1a1, Cybb, Il1b, Il6, Tgfb1, Timp1 (PMID 26581635)
- Ctf1, Cyp1a1, Cyp4a3, Cyp4f4, Myh7, Nppa, Nppb (PMID 24247421)

The compound results in decreased expression of mRNA:
- Acta2, Col1a1, Serpinh1 (PMID 24321339)
- Cyp2c11, Cyp4a2 (PMID 26797788)
- Il10, Mmp9 (PMID 26581635)
- Il1b (PMID 30910525)

The compound results in increased expression of protein:
- ABCB1, Abcc2, Abcg2 (PMID 26797788)
- Tfrc, Tp53 (PMID 38101598)
- Cybb (PMID 26581635)
- Tnf (PMID 32131635)

The compound results in decreased expression of protein:
- Gpx4, Hmox1, Nfe2l2, Nqo1 (PMID 38101598)

The compound affects the expression of mRNA:
- Gsta1, Nfkb1, Tnf (PMID 26797788)

The compound results in increased cleavage of protein:
- Casp3 (PMID 31445075)

Interactions in context:
- [Resveratrol binds to and results in decreased activity of AHR protein] which results in decreased susceptibility to the compound (PMID 24247421)
- [SB 203580 binds to and results in increased activity of AHR protein] which results in increased susceptibility to the compound (PMID 24247421)
- BECN1 protein results in increased susceptibility to the compound (PMID 20637791)
- Carnitine inhibits the reaction [the compound results in increased expression of CCN2 mRNA] (PMID 26581635)
- SN50 peptide inhibits the reaction [the compound results in increased expression of CCN2 mRNA] (PMID 26581635)
- Carnitine inhibits the reaction [the compound results in increased expression of COL1A1 mRNA] (PMID 26581635)
- Resveratrol inhibits the reaction [the compound results in increased expression of CTF1 mRNA] (PMID 24247421)
- Carnitine inhibits the reaction [the compound results in increased expression of CYBB mRNA] (PMID 26581635)
- Carnitine inhibits the reaction [the compound results in increased expression of CYBB protein] (PMID 26581635)
- SN50 peptide inhibits the reaction [the compound results in increased expression of CYBB mRNA] (PMID 26581635)
- Resveratrol inhibits the reaction [the compound results in increased expression of CYP1A1 mRNA] (PMID 24247421)
- SB 203580 promotes the reaction [the compound results in increased expression of CYP1A1 mRNA] (PMID 24247421)
- the compound results in increased expression of and results in increased activity of CYP1A1 protein (PMID 24247421)
- Carnitine inhibits the reaction [the compound results in decreased expression of IL10 mRNA] (PMID 26581635)
- Carnitine inhibits the reaction [the compound results in increased expression of IL1B mRNA] (PMID 26581635)
- Carnitine inhibits the reaction [the compound results in increased expression of IL6 mRNA] (PMID 26581635)
- SN50 peptide inhibits the reaction [the compound results in increased expression of IL6 mRNA] (PMID 26581635)
- Carnitine inhibits the reaction [the compound results in decreased expression of MMP9 mRNA] (PMID 26581635)
- SN50 peptide inhibits the reaction [the compound results in decreased expression of MMP9 mRNA] (PMID 26581635)
- Resveratrol inhibits the reaction [the compound results in increased expression of NPPA mRNA] (PMID 24247421)
- SB 203580 promotes the reaction [the compound results in increased expression of NPPA mRNA] (PMID 24247421)
- Carnitine inhibits the reaction [the compound results in increased expression of TGFB1 mRNA] (PMID 26581635)
- Carnitine inhibits the reaction [the compound results in increased expression of TIMP1 mRNA] (PMID 26581635)
- Adenosine Triphosphate inhibits the reaction [the compound results in increased expression of TNF protein] (PMID 32131635)

Effects on cell and tissue processes:
- the compound results in increased activation of cysteine-type endopeptidase activity involved in apoptotic process, in Hepatocytes, Cells, Cultured (PMID 29655783)
- the compound results in decreased ATP biosynthetic process, in Hepatocytes, Cells, Cultured (PMID 29655783)
- the compound results in decreased cell population proliferation, in Heart, Fibroblasts, Cells, Cultured (PMID 30910525)
- MitoTEMPO inhibits the reaction [the compound results in decreased cell redox homeostasis], in Myoblasts, Cardiac, Cell Line (PMID 31445075)
- MitoTEMPO inhibits the reaction [[the compound results in decreased cell redox homeostasis] which results in decreased abundance of Glutathione], in Myoblasts, Cardiac, Cell Line (PMID 31445075)
- MitoTEMPO inhibits the reaction [[the compound results in decreased cell redox homeostasis] which results in increased abundance of Hydrogen Peroxide], in Myoblasts, Cardiac, Cell Line (PMID 31445075)
- the compound results in decreased cell redox homeostasis, in Myoblasts, Cardiac, Cell Line (PMID 31445075)
- [the compound results in decreased cell redox homeostasis] which results in decreased abundance of Glutathione, in Myoblasts, Cardiac, Cell Line (PMID 31445075)
- [the compound results in decreased cell redox homeostasis] which results in increased abundance of Hydrogen Peroxide, in Myoblasts, Cardiac, Cell Line (PMID 31445075)
- the compound affects cellular iron ion homeostasis, in Heart, Cell Line (PMID 38101598)
- [Dexamethasone affects cellular metabolic process] which results in increased metabolism of the compound, in Plasma (PMID 39244184)
- [[Dexamethasone affects cellular metabolic process] which results in increased metabolism of the compound] which results in increased abundance of SU 12662, in Plasma (PMID 39244184)
- Adenosine Triphosphate inhibits the reaction [the compound results in decreased collagen fibril organization], in Dermis (PMID 32677474)
- the compound results in decreased collagen fibril organization, in Dermis (PMID 32677474)
- Adenosine Triphosphate inhibits the reaction [[the compound results in increased detection of oxidative stress] which results in decreased abundance of Glutathione] (PMID 32677474)
- Adenosine Triphosphate inhibits the reaction [[the compound results in increased detection of oxidative stress] which results in increased abundance of Malondialdehyde] (PMID 32677474)
- the compound results in increased detection of oxidative stress, in Heart (PMID 26581635)
- the compound results in increased detection of oxidative stress (PMID 32677474)
- [the compound results in increased detection of oxidative stress] which results in decreased abundance of Glutathione (PMID 32677474)
- [the compound results in increased detection of oxidative stress] which results in increased abundance of Malondialdehyde (PMID 32677474)
- Galactose promotes the reaction [the compound results in decreased energy homeostasis], in Myoblasts, Cardiac, Cell Line (PMID 31445075)
- Galactose promotes the reaction [[the compound results in decreased energy homeostasis] which results in decreased abundance of Adenosine Triphosphate], in Myoblasts, Cardiac, Cell Line (PMID 31445075)
- MitoTEMPO inhibits the reaction [the compound results in decreased energy homeostasis], in Myoblasts, Cardiac, Cell Line (PMID 31445075)
- MitoTEMPO inhibits the reaction [[the compound results in decreased energy homeostasis] which results in decreased abundance of Adenosine Triphosphate], in Myoblasts, Cardiac, Cell Line (PMID 31445075)
- the compound results in decreased energy homeostasis, in Myoblasts, Cardiac, Cell Line (PMID 31445075)
- [the compound results in decreased energy homeostasis] which results in decreased abundance of Adenosine Triphosphate, in Myoblasts, Cardiac, Cell Line (PMID 31445075)
- Adenosine Triphosphate inhibits the reaction [[the compound affects glutathione metabolic process] which results in decreased abundance of Glutathione], in Heart (PMID 32131635)
- the compound affects glutathione metabolic process, in Heart (PMID 32131635)
- [the compound affects glutathione metabolic process] which results in decreased abundance of Glutathione, in Heart (PMID 32131635)
- Adenosine Triphosphate inhibits the reaction [the compound results in increased keratinization], in Epithelium (PMID 32677474)
- the compound results in increased keratinization, in Epithelium (PMID 32677474)
- Adenosine Triphosphate inhibits the reaction [the compound results in increased leukocyte migration involved in inflammatory response], in Skin (PMID 32677474)
- the compound results in increased leukocyte migration involved in inflammatory response, in Skin (PMID 32677474)
- the compound results in increased lipid catabolic process, in Liver (PMID 26797788)
- Adenosine Triphosphate inhibits the reaction [[the compound results in increased lipid oxidation] which results in increased abundance of Malondialdehyde], in Heart (PMID 32131635)
- the compound results in increased lipid oxidation, in Heart (PMID 32131635)
- [the compound results in increased lipid oxidation] which results in increased abundance of Malondialdehyde, in Heart (PMID 32131635)
- the compound results in decreased mitochondrial electron transport, cytochrome c to oxygen, in Myoblasts, Cardiac, Cell Line (PMID 31445075)
- the compound results in decreased mitochondrial electron transport, succinate to ubiquinone, in Myoblasts, Cardiac, Cell Line (PMID 31445075)
- the compound results in decreased mitochondrial electron transport, ubiquinol to cytochrome c, in Myoblasts, Cardiac, Cell Line (PMID 31445075)
- the compound results in increased necrotic cell death, in Keratinocytes (PMID 32677474)
- the compound results in increased negative regulation of mitochondrial electron transport, NADH to ubiquinone, in Myoblasts, Cardiac, Cell Line (PMID 31445075)
- Galactose promotes the reaction [the compound results in increased negative regulation of mitochondrial membrane potential], in Myoblasts, Cardiac, Cell Line (PMID 31445075)
- the compound results in increased negative regulation of mitochondrial membrane potential, in Myoblasts, Cardiac, Cell Line (PMID 31445075)
- the compound results in increased negative regulation of mitochondrial membrane potential, in Heart, Cell Line (PMID 38101598)
- MitoTEMPO inhibits the reaction [the compound results in increased peptidase activator activity involved in apoptotic process], in Myoblasts, Cardiac, Cell Line (PMID 31445075)
- the compound results in increased peptidase activator activity involved in apoptotic process, in Myoblasts, Cardiac, Cell Line (PMID 31445075)
- the compound results in increased positive regulation of apoptotic DNA fragmentation, in Myoblasts, Cardiac, Cell Line (PMID 31445075)
- Galactose promotes the reaction [the compound results in increased positive regulation of cell death], in Myoblasts, Cardiac, Cell Line (PMID 31445075)
- the compound results in increased positive regulation of cell death, in Myoblasts, Cardiac, Cell Line (PMID 31445075)
- the compound results in increased positive regulation of ferroptosis, in Heart, Cell Line (PMID 38101598)
- the compound results in increased positive regulation of reactive oxygen species biosynthetic process, in Myoblasts, Cardiac, Cell Line (PMID 31445075)
- [the compound affects reactive oxygen species metabolic process] which results in increased abundance of Reactive Oxygen Species, in Heart, Cell Line (PMID 38101598)

Compound: Sunitinib (MeSH D000077210)
